Ferroptosis and tumor immunity
Mechanism and role of regulated cell death in tumor immunity and immunotherapy. Jingwen Hu, et al. Cancer Commun (Lond). 2025 Nov;45(11). PMC12629870, F2

Ferroptosis and tumor immunity. Ferroptotic cancer cell release HMGB1, ATP, PGE2, KRASG12D, 8‐OHG, etc. DC cells recognize HMGB1 and ATP to promote antigen presentation to CD8+ T cells. CD8⁺ T cells upregulate the lipid transporter CD36, promoting intracellular lipid peroxidation and triggering ferroptosis. Surviving T cells secrete IFN‐γ to promote ferroptosis in tumor cells by reducing the expression of cystine transporters (SLC7A11/SLC3A2). In contrast, GPX4 on the surface of Treg cells maintains their homeostasis, is resistant to ferroptosis, and inhibits anti‐tumor immunity. The 8‐OHG and KRASG12D released by ferroptotic cancer cells promote the polarization of the M1 phenotype to the M2 phenotype. The 8‐OHG promotes the release of cytokines such as IL‐6 and NOS2 through the STING pathway, induces adaptive immunosuppression, and stimulates tumor growth. M2‐type TAMs highly express clearance rate receptors such as CD163 and CD91, and exert a promoting effect on cancer by suppressing CD8+ T cell function. Iron or heme exposure reprograms TAMs to the M1 phenotype, inhibiting SLC7A11 and enhancing anti‐tumor immunity by releasing TGF‐β; SAPE‐OOH acts as an “eat me” signal to activate macrophage phagocytic function. PGE2 inhibits cDC1 by suppressing the secretion of CCL5 and XCL1 by NK cells, thereby activating immunosuppressive cells such as MDSCs and Tregs. Abbreviations: 8‐OHG, 8‐Hydroxyguanosine; ATP, adenosine triphosphate; cDC1, conventional type 1 dendritic cell; CD36, cluster of differentiation 36 (fatty acid translocase); CD91, cluster of differentiation 91; CD163, cluster of differentiation 163 (hemoglobin scavenger receptor); DC, dendritic cell; GPX4, glutathione peroxidase 4; HMGB1, high mobility group box 1; IFN‐γ, interferon gamma; IL‐6, interleukin‐6; KRASG12D, kirsten rat sarcoma viral oncogene homolog G12D mutant; MDSC, myeloid‐derived suppressor cell; MHC‐I, major histocompatibility complex class I; NOS2, nitric oxide synthase 2; PGE2, prostaglandin E2; SAPE‐OOH, stearoyl‐arachidonoyl‐phosphatidylethanolamine hydroperoxide; SLC3A2, solute carrier family 3 member 2; SLC7A11, solute carrier family 7 member 11; STING, stimulator of interferon genes; TAM, tumor‐associated macrophage; TGF‐β, transforming growth factor beta; Treg, regulatory T cell; XCL1, X‐C motif chemokine ligand 1

Text mining of the figure suggests these Homo sapiens genes: CD36, SLC3A2, SLC7A11, HMGB1, NOS2, CD163, XCL1
